Negative regulation of MC4R receptor activity by AgoutiRP_ Food intake (Human)
GO-CAM causal activity model. Organism: Homo sapiens.
Gene products: ADCY3, AGRP, GNAS, MC4R

Activities:
1. receptor antagonist activity, enabled by AGRP [PMID 15927146]
   input: MC4R [PMID 15927146]
   occurs in: extracellular region [PMID 15927146]
   part of: negative regulation of adenylate cyclase-activating G protein-coupled receptor signaling pathway (part of positive regulation of appetite) [PMID 15927146]
   directly negatively regulates (-) step 2 (MC4R melanocyte-stimulating hormone receptor activity) [GO_REF:0000024]

2. melanocyte-stimulating hormone receptor activity, enabled by MC4R [PMID 33858992]
   input: GNAS [PMID 33858992]
   occurs in: non-motile cilium membrane [PMID 29311635]
   part of: adenylate cyclase-activating G protein-coupled receptor signaling pathway (part of negative regulation of appetite) [PMID 33858992]
   directly positively regulates (+) step 3 (GNAS G protein activity) [PMID 8463333]

3. G protein activity, enabled by GNAS [PMID 17110384]
   occurs in: cytoplasmic side of plasma membrane [PMID 12135370]
   part of: adenylate cyclase-activating G protein-coupled receptor signaling pathway [PMID 17110384]
   directly positively regulates (+) step 4 (ADCY3 adenylate cyclase activity) [PMID 17110384]

4. adenylate cyclase activity, enabled by ADCY3 [GO_REF:0000024]
   occurs in: non-motile cilium membrane [PMID 29311635]
   output: 3',5'-cyclic AMP [PMID 17916776, PMID 23842570]
   part of: adenylate cyclase-activating G protein-coupled receptor signaling pathway [GO_REF:0000024]